Main mechanisms of EE in post-stroke neurogenesis and functional recovery
Enriched housing promotes post-stroke functional recovery through astrocytic HMGB1-IL-6-mediated angiogenesis. Jia-Yi Chen, et al. Cell Death Discov. 2017;3:17054. PMC5563836, F6

Main mechanisms of EE in post-stroke neurogenesis and functional recovery. Post-ischemic EE increased the production and secretion of activated astrocytes after ischemic stroke. Astrocytic HMGB1 then enhances the production and secretion of activated astrocytes through PI3K/AKT signaling pathway. Astrocytic IL-6 promotes post-stroke neurogenesis and functional recovery.
